Fructose biosynthetic process (Mouse)
Organism: Mus musculus
Type: Gene Ontology causal activity model
Gene products: Akr1b1, Sord

Activities in causal order:
1. aldose reductase (NADPH) activity, enabled by Akr1b1 [PMID 17727625]
   occurs in: cytosol [PMID 29238976]
   part of: fructose biosynthetic process [PMID 17727625, PMID 29238976]
   provides input for step 2 (Sord L-iditol 2-dehydrogenase (NAD+) activity)
2. L-iditol 2-dehydrogenase (NAD+) activity, enabled by Sord [PMID 6626150, PMID 9403062, PMID 9604875]
   occurs in: cytosol [PMID 6626150]
   part of: fructose biosynthetic process [PMID 18799757, PMID 9604875]